MNXR196298: (2E,6E)-farnesyl-diphosphate diphosphate-lyase (cyclizing, beta-cubebene-forming)

Reaction: diphosphate (MNXM11) + beta-cubebene (MNXM731139) = (2E,6E)-farnesyl diphosphate (MNXM1363833)
Mass and charge balanced.
Compounds:
- diphosphate (MNXM11; chebi:33019), HO7P2, charge -3, SMILES [H]OP(=O)([O-])OP(=O)([O-])[O-]
- beta-cubebene (MNXM731139; chebi:10363), C15H24, charge 0, SMILES C=C1CC[C@@]23[C@@H]([C@@H]12)[C@H](C(C)C)CC[C@H]3C
- (2E,6E)-farnesyl diphosphate (MNXM1363833; chebi:175763), C15H25O7P2, charge -3, SMILES CC(C)=CCC/C(C)=C/CC/C(C)=C/COP(=O)([O-])OP(=O)([O-])[O-]
EC numbers: 4.2.3.-; 4.2.3.128 (beta-cubebene synthase)

The same reaction in each source database:
- KEGG R10007 ((2E,6E)-farnesyl-diphosphate diphosphate-lyase (cyclizing, beta-cubebene-forming)): trans,trans-Farnesyl diphosphate <=> beta-Cubebene + Diphosphate
- MetaCyc RXN-8604: (2E,6E)-farnesyl diphosphate => (-)-beta-cubebene + diphosphate
- Rhea 32019: (2E,6E)-farnesyl diphosphate = beta-cubebene + diphosphate
- ModelSEED rxn25031 (beta-cubebene synthase; (2E,6E)-farnesyl-diphosphate diphosphate-lyase (cyclizing, beta-cubebene-forming); RXN-8604.c): Farnesyldiphosphate = PPi + H+ + beta-Cubebene
